Relations of Homo sapiens SOS2 in Comparative Toxicogenomics Database, through Pathway Commons
Pathway Commons computed the links between genes from records about chemicals. Many just mean that two genes share a chemical or a treatment in the cited papers.

SOS2 has its state changed by AQP7 [PMID 11972053, 32406909]; AQP9 [PMID 11972053, 19341753, 32406909]; AS3MT [PMID 28537708, 32406909]; CTSL [PMID 23968587, 32406909]; GSTO1 [PMID 16930657, 32406909]; PNP [PMID 12928150, 19248796, 32406909]; SLCO1B1 [PMID 16479312, 32406909].
SOS2 is affected by (-)-epigallocatechin 3-gallate [PMID 22079256]; Arsenic [PMID 21291286]; Copper [PMID 30911355]; arsenite(3-) [PMID 32406909]; bisphenol A [PMID 31601247]; butanal [PMID 26079696]; butyric acid [PMID 34581912]; calcitriol [PMID 16002434]; cannabidiol [PMID 30096889]; carbamazepine [PMID 24752500]; chelator [PMID 30911355]; chromium(6+) [PMID 30690063]; copper(II) sulfate [PMID 19549813]; diclofenac [PMID 24752500]; doxorubicin [PMID 29803840]; entinostat [PMID 27188386]; ethyl methanesulfonate [PMID 23649840]; fluvastatin [PMID 16996129]; formaldehyde [PMID 23649840]; fulvestrant [PMID 31601247]; geldanamycin [PMID 26705709]; lead(0) [PMID 28903495]; leflunomide [PMID 28988120]; methyl methanesulfonate [PMID 23649840]; ochratoxin A [PMID 22124623].
SOS2 is affected by ouabain [PMID 28795476]; perfluorooctane-1-sulfonic acid [PMID 27153767]; potassium chromate [PMID 22079256, 22714537]; rigosertib [PMID 22351695]; sodium arsenite [PMID 28595984, 34032870]; sunitinib [PMID 31533062]; testosterone enanthate [PMID 17440010]; trichostatin A [PMID 24935251]; urethane [PMID 28818685]; valproic acid [PMID 23179753, 25979313, 28001369, 29154799]; vorinostat [PMID 27188386]; zoledronic acid [PMID 16996129].
SOS2 is in a complex with G3BP1.